Organism: Saccharolobus islandicus (strain M.16.4 / Kamchatka #3) (Sulfolobus islandicus)

Sub-pathway: (S)-dihydroorotate from bicarbonate
Step 1 of 3: Carbamoyl phosphate synthase large chain, gene carB (M164_1490), UniProt C4KHM7, EC 6.3.4.16, 6.3.5.5
  hydrogencarbonate + L-glutamine + 2 ATP + H2O = carbamoyl phosphate + L-glutamate + 2 ADP + phosphate + 2 H(+) [RHEA:18633]
  hydrogencarbonate + NH4(+) + 2 ATP = carbamoyl phosphate + 2 ADP + phosphate + 2 H(+) [RHEA:18029]
  Cofactors: Mg(2+), Mn(2+)
  Evidence for the pathway: by sequence model
Step 2 of 3: Aspartate carbamoyltransferase catalytic subunit, gene pyrB (M164_1515), UniProt C4KHQ2, EC 2.1.3.2
  carbamoyl phosphate + L-aspartate = N-carbamoyl-L-aspartate + phosphate + H(+) [RHEA:20013]
  Function: Catalyzes the condensation of carbamoyl phosphate and aspartate to form carbamoyl aspartate and inorganic phosphate, the committed step in the de novo pyrimidine nucleotide biosynthesis pathway.
  Evidence for the pathway: by sequence model

Pathway: UMP biosynthesis via de novo pathway (pyrimidine metabolism) in Saccharolobus islandicus (strain M.16.4 / Kamchatka #3) (Sulfolobus islandicus).
